Type: small molecule
Organism: Homo sapiens

Targets:
[this small molecule] up-regulates the quantity of (6R)-5,10-methenyltetrahydrofolate (small molecule) as its precursor. PMID 18767138
[this small molecule] up-regulates the quantity of (6S)-5-methyltetrahydrofolate(2-) (small molecule) as its precursor. PMID 10720211
[this small molecule] up-regulates the quantity of dihydrofolate(2-) (small molecule) as its precursor. PMID 21876188

Regulator: (6R)-5,10-methylenetetrahydrofolate(2-)
Identifier: CHEBI:15636